MNXR168755: reaction in the MetaNetX namespace

Reaction: 2 malonyl-CoA + 15-hydroxypentadecanoyl-CoA + 2 H(+) = 2 CO2 + 4-hydroxy-6-(14-hydroxytetradecyl)-pyran-2-one + 3 CoA
Mass and charge balanced.
Compounds:
- malonyl-CoA (MNXM1106093; chebi:57384), C24H33N7O19P3S, charge -5, SMILES CC(C)(COP(=O)([O-])OP(=O)([O-])OC[C@H]1O[C@@H](N2C=NC3=C2N=CN=C3N)[C@H](O)[C@@H]1OP(=O)([O-])[O-])[C@@H](O)C(=O)NCCC(=O)NCCSC(=O)CC(=O)[O-]
- 15-hydroxypentadecanoyl-CoA (MNXM146053; chebi:84205), C36H60N7O18P3S, charge -4, SMILES CC(C)(COP(=O)([O-])OP(=O)([O-])OC[C@H]1O[C@@H](N2C=NC3=C2N=CN=C3N)[C@H](O)[C@@H]1OP(=O)([O-])[O-])[C@@H](O)C(=O)NCCC(=O)NCCSC(=O)CCCCCCCCCCCCCCO
- H(+) (MNXM1; mnx:PROTON), H, charge 1, SMILES [H+]
- CO2 (MNXM13; chebi:16526), CO2, charge 0, SMILES O=C=O
- 4-hydroxy-6-(14-hydroxytetradecyl)-pyran-2-one (MNXM146954; chebi:85481), C19H32O4, charge 0, SMILES O=C1C=C(O)C=C(CCCCCCCCCCCCCCO)O1
- CoA (MNXM727276; chebi:57287), C21H32N7O16P3S, charge -4, SMILES CC(C)(COP(=O)([O-])OP(=O)([O-])OC[C@H]1O[C@@H](N2C=NC3=C2N=CN=C3N)[C@H](O)[C@@H]1OP(=O)([O-])[O-])[C@@H](O)C(=O)NCCC(=O)NCCS

The same reaction in each source database:
- Rhea 45872: 15-hydroxypentadecanoyl-CoA + 2 malonyl-CoA + 2 H(+) = 4-hydroxy-6-(14-hydroxytetradecyl)-pyran-2-one + 2 CO2 + 3 CoA
